EC 2.3.1.268: ethanol O-acetyltransferase (BRENDA)
Synonyms: alcohol acetyltransferase, eat1, ethanol acetyltransferase, ethanol acetyltransferase 1, Wanomala_5543

Protein:
- Wickerhamomyces anomalus DSM 6766 [Kruis 2017]
- EAT1 (A0A1E3P8S6); Wickerhamomyces anomalus, Wickerhamomyces anomalus ATCC 58044 [Kruis 2017]
- EAT1 (P53208); Saccharomyces cerevisiae, Saccharomyces cerevisiae ATCC 204508 [Dong 2019]
- EAT1 (Q6CLY8); Kluyveromyces lactis, Kluyveromyces lactis ATCC 8585 [Kruis 2018]
- EAT1 (W0T4A7); Kluyveromyces marxianus, Kluyveromyces marxianus BCC 29191, Kluyveromyces marxianus DMKU3-1042, Kluyveromyces marxianus NBRC 104275 [Loebs 2018]

Natural substrates and products:
- ethanol + acetyl-CoA -> ethyl acetate + CoA; Wickerhamomyces anomalus, Wickerhamomyces anomalus DSM 6766, Kluyveromyces marxianus, Kluyveromyces marxianus NBRC 104275, Kluyveromyces marxianus BCC 29191, Kluyveromyces marxianus DMKU3-1042, Saccharomyces cerevisiae, Saccharomyces cerevisiae ATCC 204508 [Kruis 2017, Loebs 2018, Dong 2019]

Substrates and products:
- Eat1 can also function as a thioesterase hydrolyzing acetyl-CoA and as esterase hydrolizing ethyl acetate; Wickerhamomyces anomalus, Wickerhamomyces anomalus ATCC 58044 [Kruis 2017]
- acetyl-CoA + ethanol <=> CoA + ethyl acetate; Wickerhamomyces anomalus, Wickerhamomyces anomalus ATCC 58044 [Kruis 2017]

Cofactors:
- acetyl-CoA; Kluyveromyces marxianus, Saccharomyces cerevisiae [Loebs 2018, Dong 2019]

Inhibitors (-):
- ethynol (inhibitory above 80 mM); Wickerhamomyces anomalus [Kruis 2017]

KM:
- 2.43 mM for acetyl-CoA (at pH 7.5 and 30°C); Wickerhamomyces anomalus [Kruis 2017]
- 3.12 mM for acetyl-CoA (pH 7.5, 30°C); Wickerhamomyces anomalus [Kruis 2017]
- 3.12 mM for ethanol (at pH 7.5 and 30°C); Wickerhamomyces anomalus [Kruis 2017]

Function:
- malfunction (modulation of expression of the TCA cycle and electron transport chain genes using a highly multiplexed CRISPRi approach, simultaneous knockdown of ACO2b, SDH2, RIP1, and MSS51 results in a 3.8fold increase in ethyl acetate productivity over the already high natural capacity); Kluyveromyces marxianus [Loebs 2018]
- metabolism (the enzyme is involved in the the primary pathways of precursor and acetate ester biosynthesis); Kluyveromyces marxianus [Loebs 2018]
- physiological function (expression in Saccharomyces cerevisiae and Escherichia coli results in high ethyl acetate production); Wickerhamomyces anomalus [Kruis 2017]
- physiological function (the alcohol acetyltransferase Eat1 is the critical enzyme for ethyl, isoamyl, and phenylethyl acetate production. Ethyl acetate is formed from the condensation of ethanol and acetyl-CoA. Mitochondrial localization of Eat1 is necessary for high ethyl acetate production); Kluyveromyces marxianus [Loebs 2018]

Localisation:
- mitochondrion; Kluyveromyces lactis [Kruis 2018]
- mitochondrion (the N-terminal domain of enzyme Eat1 is responsible for targeting); Kluyveromyces marxianus [Loebs 2018]

Variants:
- construction of an Eat1 knockout mutant and of N-terminally truncated mutants. Modulation of expression of the TCA cycle and electron transport chain genes using a highly multiplexed CRISPRi approach, simultaneous knockdown of ACO2b, SDH2, RIP1, and MSS51 results in a 3.8fold increase in ethyl acetate productivity over the already high natural capacity. Mitochondrial localization is partially lost when the first 14 amino acids are removed with complete cytosolic expression resulting from truncation at the predicted cut site, i.e. mutants Eat1(DELTA1-14) and Eat1(DELTA1-19); Kluyveromyces marxianus [Loebs 2018]
- in Saccharomyces cerevisiae, the genes encoding phosphopantothenate-cysteine ligase, acetyl-CoA synthetase, and alcohol acetyltransferase are overexpressed by inserting the combined strong promoter PGK1p and the terminator PGK1t. The ethyl acetate levels of all engineered strains are enhanced. The final engineered strain CLy12a-ATF1-ACS2-CAB2 has an ethyl acetate yield of max. 610.26 mg/l, and the yield of higher alcohols is significantly decreased. The modification of ethyl acetate metabolic pathway is extremely important for the high level production of ethyl acetate in Saccharomyces cerevisiae; Saccharomyces cerevisiae [Dong 2019]
- D145A (mutation in Ser-Asp-His catalytic triad, loss of activity); Wickerhamomyces anomalus [Kruis 2017]
- H295A (mutation in Ser-Asp-His catalytic triad, loss of activity); Wickerhamomyces anomalus [Kruis 2017]
- S121A (mutation in Ser-Asp-His catalytic triad, loss of activity); Wickerhamomyces anomalus [Kruis 2017]

Temperature optimum:
- 30 °C (in vivo assay at); Saccharomyces cerevisiae [Dong 2019]

Cloning:
- expressed in Saccharomyces cerevisiae INVSc1 and Escherichia coli BL21 (DE3) cells; Wickerhamomyces anomalus [Kruis 2017]
- gene eat1, quantitative RT-PCR enzyme expression analysis in engineered strain CLy12a derivatives; Saccharomyces cerevisiae [Dong 2019]
- gene EAT1, recombinant expression of N-terminally truncated mutants Eat1(DELTA1-14) and Eat1(DELTA1-19) in Saccharomyces cerevisiae and Kluyveromyces marxianus, recombinant expression of GFP-tagged wild-type enzyme in Kluyveromyces marxianus; Kluyveromyces marxianus [Loebs 2018]

Purification:
- HisTrap column chromatography and HiTrap SP column chromatography; Wickerhamomyces anomalus [Kruis 2017]

Application:
- synthesis (Eat1-catalyzed ethyl acetate production occurs in yeast mitochondria); Kluyveromyces lactis [Kruis 2018]

Names used:
- alcohol acetyltransferase; Kluyveromyces marxianus, Saccharomyces cerevisiae [Loebs 2018, Dong 2019]
- eat1; Wickerhamomyces anomalus, Kluyveromyces marxianus, Kluyveromyces lactis, Saccharomyces cerevisiae [Kruis 2017, Loebs 2018, Kruis 2018, Dong 2019]
- ethanol acetyltransferase; Wickerhamomyces anomalus [Kruis 2017]
- ethanol acetyltransferase 1; Wickerhamomyces anomalus, Kluyveromyces lactis [Kruis 2017, Kruis 2018]
- Wanomala_5543; Wickerhamomyces anomalus [Kruis 2017]

References:
[Kruis 2017] Kruis, A.J.; Levisson, M.; Mars, A.E.; van der Ploeg, M.; Garces Daza, F.; Ellena, V.; Kengen, S.W.M.; van der Oost, J.; Weusthuis, R.A. Ethyl acetate production by the elusive alcohol acetyltransferase from yeast (2017), Metab. Eng., 41, 92-101 .
[Loebs 2018] Loebs, A.K.; Schwartz, C.; Thorwall, S.; Wheeldon, I. Highly multiplexed CRISPRi repression of respiratory functions enhances mitochondrial localized ethyl acetate biosynthesis in Kluyveromyces marxianus (2018), ACS Synth. Biol., 7, 2647-2655 .
[Kruis 2018] Kruis, A.; Mars, A.; Kengen, S.; Borst, J.; van derOost, J.; Weusthuis, R. Alcohol acetyltransferase Eat1 is located in yeast mitochondria (2018), Appl. Environ. Microbiol., 84, e01640 .
[Dong 2019] Dong, J.; Wang, P.; Fu, X.; Dong, S.; Li, X.; Xiao, D. Increase ethyl acetate production in Saccharomyces cerevisiae by genetic engineering of ethyl acetate metabolic pathway (2019), J. Ind. Microbiol. Biotechnol., 46, 801-808 .